OR10T2 (olfactory receptor, family 10, subfamily T, member 2)
Signalling relations curated in SPIKE. Organism: Homo sapiens.

- Member of: Olfactory receptors-F10 (family)